A KEGG ortholog group

## Functional classification
* KEGG Orthology (KO) > Not Included in Pathway or Brite > Unclassified: metabolism > Enzymes with EC numbers

The ortholog described above: L-ornithine N5-acetyltransferase
KEGG ortholog K22883
Symbol: NATA1
EC: 2.3.1.-

## Genes in model organisms
* Arabidopsis thaliana (thale cress): AT2G39020, NATA1
* Oryza sativa japonica (Japanese rice): 4331643

## References
* Adio AM et al. Biosynthesis and defensive function of Ndelta-acetylornithine, a jasmonate-induced Arabidopsis metabolite. Plant Cell 23:3303-18 (2011) PMID:21917546
